# References for The PTS Fructose-Mannitol (Fru) Family (TC 4.A.2)

Araki N., Suzuki T., Miyauchi K., Kasai D., Masai E. and Fukuda M. (201). Identification and characterization of uptake systems for glucose and fructose in Rhodococcus jostii RHA1. J Mol Microbiol Biotechnol. 20(3):125-36.
Banerjee, S., N.E. Smalley, P. Saenjamsai, A.R. Fehr, A.A. Dandekar, M.T. Cabeen, and J.R. Chandler. (2025). Quorum sensing regulation by the nitrogen phosphotransferase system in. J. Bacteriol. e0004825. [Epub: Ahead of Print]
Benchabane, H., L.A. Lortie, N.D. Buckley, L. Trahan, and M. Frenette. (2002). Inactivation of the Streptococcus mutans fxpC gene confers resistance to xylitol, a caries-preventive natural carbohydrate sweetener. J. Dent. Res. 81: 380-386.
Cai, L., S. Cai, D. Zhao, J. Wu, L. Wang, X. Liu, M. Li, J. Hou, J. Zhou, J. Liu, J. Han, and H. Xiang. (2014). Analysis of the transcriptional regulator GlpR, promoter elements, and posttranscriptional processing involved in fructose-induced activation of the phosphoenolpyruvate-dependent sugar phosphotransferase system in Haloferax mediterranei. Appl. Environ. Microbiol. 80: 1430-1440.
Cao, Y., X. Jin, E.J. Levin, H. Huang, Y. Zong, M. Quick, J. Weng, Y. Pan, J. Love, M. Punta, B. Rost, W.A. Hendrickson, J.A. Javitch, K.R. Rajashankar, and M. Zhou. (2011). Crystal structure of a phosphorylation-coupled saccharide transporter. Nature 473: 50-54.
Chang, A.B., R. Lin, W.K. Studley, C.V. Tran, and M.H. Saier, Jr. (2004). Phylogeny as a guide to structure and function of membrane transport proteins. Mol. Membrane Biol. 21: 171-181.
Comas, I., F. González-Candelas, and M. Zúñiga. (2008). Unraveling the evolutionary history of the phosphoryl-transfer chain of the phosphoenolpyruvate:phosphotransferase system through phylogenetic analyses and genome context. BMC Evol Biol 8: 147.
Delobbe, A., H. Chalumeau, and P. Gay. (1975). Existence of two alternative pathways for fructose and sorbitol metabolism in Bacillus subtilis Marburg. Eur J Biochem 51: 503-510.
Gaurivaud, P., F. Laigret, E. Verdin, M. Garnier, and J.M. Bové. (2000). Fructose operon mutants of Spiroplasma citri. Microbiology 146(Pt9): 2229-2236.
Gay, P. and A. Delobbe. (1977). Fructose transport in Bacillus subtilis. Eur J Biochem 79: 363-373.
Heravi, K.M. and J. Altenbuchner. (2014). Regulation of the Bacillus subtilis mannitol utilization genes: promoter structure and transcriptional activation by the wild-type regulator (MtlR) and its mutants. Microbiology 160: 91-101.
Jacobson, G.R., C.A. Lee, J.E. Leonard, and M.H. Saier, Jr. (1983). Mannitol-specific enzyme II of the bacterial phosphotransferase system. I. Properties of the purified permease. J. Biol. Chem. 258: 10748-10756.
Jacobson, G.R., L.E. Tanney, D.M. Kelly, K.B. Palman, and S.B. Corn. (1983). Substrate and phospholipid specificity of the purified mannitol permease of Escherichia coli. J. Cell. Biochem. 23: 231-240.
Johnson, D.A., S.G. Tetu, K. Phillippy, J. Chen, Q. Ren, and I.T. Paulsen. (2008). High-throughput phenotypic characterization of Pseudomonas aeruginosa membrane transport genes. PLoS Genet 4: e1000211.
Joyet, P., M. Derkaoui, H. Bouraoui, and J. Deutscher. (2015). PTS-Mediated Regulation of the Transcription Activator MtlR from Different Species: Surprising Differences despite Strong Sequence Conservation. J. Mol. Microbiol. Biotechnol. 25: 94-105.
Kroon, G.J.A., J. Grötzinger, K. Dijkstra, R.M. Scheek and G.T. Robillard (1993). Backbone assignments and secondary structure of the Escherichia coli enzyme-II mannitol A domain determined by heteronuclear three-dimensional NMR spectroscopy. Prot. Sci. 2: 1331-1341.
Lee, C.A. and M.H. Saier, Jr. (1983). Mannitol-specific enzyme II of the bacterial phosphotransferase system. III. The nucleotide sequence of the permease gene. J. Biol. Chem. 258: 10761-10767.
Lee, H.Y., M. Magotra, T.Y. Wong, C. Chakraborty, and J.K. Liu. (2012). ATP-dependent fructose uptake system in Deinococcus radiodurans. Appl. Microbiol. Biotechnol. 93: 1241-1248.
Leonard, J.E. and M.H. Saier, Jr. (1983). Mannitol-specific enzyme II of the bacterial phosphotransferase system. II. Reconstitution of vectorial transphosphorylation in phospholipid vesicles. J. Biol. Chem. 258: 10757-10760.
Manayan, R., G. Tenn, H.B. Yee, J.D. Desai, M. Yamada, and M.H. Saier, Jr. (1988). Genetic analyses of the mannitol permease of Escherichia coli: isolation and characterization of a transport-deficient mutant which retains phosphorylation activity. J. Bacteriol. 170: 1290-1296.
McCoy, J.G., Z. Ren, V. Stanevich, J. Lee, S. Mitra, E.J. Levin, S. Poget, M. Quick, W. Im, and M. Zhou. (2016). The Structure of a Sugar Transporter of the Glucose EIIC Superfamily Provides Insight into the Elevator Mechanism of Membrane Transport. Structure 24: 956-964.
Nguyen, T.X., M.R. Yen, R.D. Barabote, and M.H. Saier, Jr. (2006). Topological predictions for integral membrane permeases of the phosphoenolpyruvate:sugar phosphotransferase system. J. Mol. Microbiol. Biotechnol. 11: 345-360.
Patron K., Gilot P., Camiade E. and Mereghetti L. (2015). An homolog of the Frz Phosphoenolpyruvate:carbohydrate phosphoTransferase System of extraintestinal pathogenic Escherichia coli is encoded on a genomic island in specific lineages of Streptococcus agalactiae. Infect Genet Evol. 32:44-50.
Patron, K., P. Gilot, V. Rong, A. Hiron, L. Mereghetti, and E. Camiade. (2017). Inductors and regulatory properties of the genomic island-associated fru2 metabolic operon of Streptococcus agalactiae. Mol. Microbiol. 103: 678-697.
Pickl A., Johnsen U. and Schonheit P. (2012). Fructose degradation in the haloarchaeon Haloferax volcanii involves a bacterial type phosphoenolpyruvate-dependent phosphotransferase system, fructose-1-phosphate kinase, and class II fructose-1,6-bisphosphate aldolase. J Bacteriol. 194(12):3088-97.
Powell, B.S., D.L. Court, T. Inada, Y. Nakamura, V. Michotey, X. Cui, A. Reizer, M.H. Saier, Jr. and J. Reizer (1994). Novel proteins of the phosphotransferase system encoded within the rpoN operon of Escherichia coli. J. Biol. Chem 270: 4822-4839.
Reizer, J., A. Reizer, and M.H. Saier, Jr. (1995). Novel phosphotransferase system genes revealed by bacterial genome analysis--a gene cluster encoding a unique Enzyme I and the proteins of a fructose-like permease system. Microbiology 141(Pt4): 961-971.
Reizer, J., I.T. Paulsen, A. Reizer, F. Titgemeyer and M.H. Saier, Jr. (1996). Novel phosphotransferase system genes revealed by bacterial genome analysis: the complete complement of pts genes in Mycoplasma genitalium. Microbial Comp. Genomics. 1: 151-164.
Reizer, J., S. Bachem, A. Reizer, M. Arnaud, M.H. Saier, Jr., and J. Stülke. (1999). Novel phosphotransferase system genes revealed by genome analysis – the complete complement of PTS proteins encoded within the genome of Bacillus subtilis. Microbiology 145: 3419-3429.
Reizer, J., V. Michotey, A. Reizer, and M.H. Saier, Jr. (1994). Novel phosphotransferase system genes revealed by bacterial genome analysis: unique, putative fructose- and glucoside-specific systems. Protein. Sci. 3: 440-450.
Richards, V.P., P. Lang, P.D. Bitar, T. Lefébure, Y.H. Schukken, R.N. Zadoks, and M.J. Stanhope. (2011). Comparative genomics and the role of lateral gene transfer in the evolution of bovine adapted Streptococcus agalactiae. Infect Genet Evol 11: 1263-1275.
Rouquet, G., G. Porcheron, C. Barra, M. Répérant, N.K. Chanteloup, C. Schouler, and P. Gilot. (2009). A metabolic operon in extraintestinal pathogenic Escherichia coli promotes fitness under stressful conditions and invasion of eukaryotic cells. J. Bacteriol. 191: 4427-4440.
Sampaio, M.M., F. Chevance, R. Dippel, T. Eppler, A. Schlegel, W. Boos, Y.J. Lu, and C.O. Rock. (2004). Phosphotransferase-mediated transport of the osmolyte 2-O-α-mannosyl-D-glycerate in Escherichia coli occurs by the product of the mngA (hrsA) gene and is regulated by the mngR (farR) gene product acting as repressor. J. Biol. Chem. 279: 5537-5548.
Shakeri-Garakani, A., A. Brinkkötter, K. Schmid, S. Turgut, and J.W. Lengeler. (2004). The genes and enzymes for the catabolism of galactitol, D-tagatose, and related carbohydrates in Klebsiella oxytoca M5a1 and other enteric bacteria display convergent evolution. Mol. Genet. Genomics 271: 717-728.
Sugiyama, J.E., S. Mahmoodian and G.R. Jacobson (1991). Membrane topology analysis of Escherichia coli mannitol permease by using a nested-deletion method to create mtlA phoA fusions. Proc. Natl. Acad. Sci. USA 88: 9603-9607.
Suh, J.Y., J. Iwahara, and G.M. Clore. (2007). Intramolecular domain-domain association/dissociation and phosphoryl transfer in the mannitol transporter of Escherichia coli are not coupled. Proc. Natl. Acad. Sci. USA 104: 3153-3158.
Sun, T. and J. Altenbuchner. (2010). Characterization of a mannose utilization system in Bacillus subtilis. J. Bacteriol. 192: 2128-2139.
Tanzer, J.M., A. Thompson, Z.T. Wen, and R.A. Burne. (2006). Streptococcus mutans: fructose transport, xylitol resistance, and virulence. J. Dent. Res. 85: 369-373.
Underhill, S.A.M., S. Pan, M. Erdmann, and M.T. Cabeen. (2023). PtsN in Pseudomonas aeruginosa Is Phosphorylated by Redundant Upstream Proteins and Impacts Virulence-Related Genes. J. Bacteriol. 205: e0045322.
Van der Heiden, E., M. Delmarcelle, P. Simon, M. Counson, M. Galleni, D.I. Freedberg, J. Thompson, B. Joris, and M.D. Battistel. (2015). Synthesis and Physicochemical Characterization of D-Tagatose-1-Phosphate: The Substrate of the Tagatose-1-Phosphate Kinase in the Phosphotransferase System-Mediated D-Tagatose Catabolic Pathway of Bacillus licheniformis. J. Mol. Microbiol. Biotechnol. 25: 106-119.
Vastermark, A. and M.H. Saier, Jr. (2016). Time to Stop Holding the Elevator: A New Piece of the Transport Protein Mechanism Puzzle. Structure 24: 845-846.
Wen, Z.T., C. Browngardt, and R.A. Burne. (2001). Characterization of two operons that encode components of fructose-specific enzyme II of the sugar:phosphotransferase system of Streptococcus mutans. FEMS Microbiol. Lett. 205: 337-342.